Protective effects of IRG1/itaconate on acute colitis through the inhibition of gasdermins-mediated pyroptosis and inflammation response
Protective effects of IRG1/itaconate on acute colitis through the inhibition of gasdermins-mediated pyroptosis and inflammation response. Wenchang Yang, et al. Genes Dis. 2023 Jul;10(4):1552-1563. PMC10311025, F8

Proposed mechanism and pathway of IRG1/4-OI protect against DSS-induced IBD.

Possible Homo sapiens genes, matched automatically to the figure's text: CHAD, NLRP3, GSDME, GSDMD
